SynGO synapse annotation of Adora2b
Organism: Mus musculus
Type: Gene Ontology causal activity model
Rationale: Immunolabelling of Adenosine A2B Receptors (A2BR) in purified synaptosomes shows co-localization of A2BR with the glutamatergic synaptic vesicle marker vGlut1. In the study a commercial antibody was used (no KO control).. Experimental description: Male C57/BL6 mice (10-12 weeks old) were obtained from Charles River (Barcelona, Spain) and A2BR-KO mice (Belikoff et al., 2011) were kindly donated

Annotated activities:
1. activity of Adora2b [PMID 25704806]
   occurs in: synapse (part of glutamatergic synapse (part of hippocampal formation)) [PMID 25704806]

Gene products: Adora2b